Helicobacter pylori and gastric cancer: a lysosomal protease perspective
Helicobacter pylori and gastric cancer: a lysosomal protease perspective. Surinder M. Soond, et al. Gastric Cancer. 2022;25(2):306-324. PMC8882093, F3

Cathepsin gene expression and protein trafficking in cancer and stromal cells. All 15 cathepsin proteases are synthesized as catalytically inactive pro-cathepsins, which are glycosylated as they pass through the secretory pathway. Maturation of pro-cathepsin proteases occurs upon their trafficking through the endosome or lysosome, resulting in their pro-domain cleavage and removal. Under conditions of enhanced gene expression or specific cell-stimulatory cues, some cathepsin proteases are secreted and modulate the extracellular matrix (ECM)
